MNXR204166: reaction in the MetaNetX namespace

Reaction: acyl carrier protein + 1,2-dihexadecanoyl-sn-glycero-3-phosphate = Palmitoyl-ACP (n-C16:0ACP) + 1-hexadecanoyl-sn-glycero-3-phosphate
Not balanced or not checked.

The same reaction in each source database:
- VMH AGPAT160: Palmitoyl-ACP (n-C16:0ACP) + 1-hexadecanoyl-sn-glycerol 3-phosphate => acyl carrier protein + 1,2-dihexadecanoyl-sn-glycerol 3-phosphate
